MNXR203874: reaction in the MetaNetX namespace

Reaction: S-adenosyl-L-homocysteine (MNXM1102167) + H(+) (MNXM1) + Tacrolimus (MNXM737804) = S-adenosyl-L-methionine (MNXM1363767) + 15-DMT or M-III, 15-O-desmethyl tacrolimus (MNXM1560250)
Mass and charge balanced.
Compounds:
- S-adenosyl-L-homocysteine (MNXM1102167; chebi:57856), C14H20N6O5S, charge 0, SMILES NC1=NC=NC2=C1N=CN2[C@@H]1O[C@H](CSCC[C@H]([NH3+])C(=O)[O-])[C@@H](O)[C@H]1O
- H(+) (MNXM1; mnx:PROTON), H, charge 1, SMILES [H+]
- Tacrolimus (MNXM737804; hmdb:HMDB0015002), C44H69NO12, charge 0, SMILES C=CC[C@@H]1/C=C(/C)C[C@H](C)C[C@H](OC)[C@H]2O[C@@](O)(C(=O)C(=O)N3CCCC[C@H]3C(=O)O[C@H](/C(C)=C/[C@@H]3CC[C@@H](O)[C@H](OC)C3)[C@H](C)[C@@H](O)CC1=O)[C@H](C)C[C@@H]2OC
- S-adenosyl-L-methionine (MNXM1363767; chebi:59789), C15H23N6O5S, charge 1, SMILES C[S+](CC[C@H]([NH3+])C(=O)[O-])C[C@H]1O[C@@H](N2C=NC3=C2N=CN=C3N)[C@H](O)[C@@H]1O
- 15-DMT or M-III, 15-O-desmethyl tacrolimus (MNXM1560250; vmhM:15dmt), C43H67NO12, charge 0, SMILES C=CCC1/C=C(/C)CC(C)CC(O)C2OC(O)(C(=O)C(=O)N3CCCCC3C(=O)OC(/C(C)=C/C3CCC(O)C(OC)C3)C(C)C(O)CC1=O)C(C)CC2OC

The same reaction in each source database:
- VMH 15DMThr: S-Adenosyl-L-homocysteine + h + Tacrolimus => S-Adenosyl-L-methionine + 15-DMT or M-III, 15-O-desmethyl tacrolimus
